Pathway figure: Heroin metabolic pathway in humans
Paper: DEVELOPING A VACCINE AGAINST MULTIPLE PSYCHOACTIVE TARGETS: A CASE STUDY OF HEROIN. G. Neil Stowe, et al. CNS Neurol Disord Drug Targets. ;10(8):865-875. PMC3327724, F1
Text mining of the figure suggests these Homo sapiens genes: ACHE, UGT1A1, UGT2B7

Caption: Heroin metabolic pathway in humans. All half-lives units are minutes, Cmax units are μmol/L, AUC units are hour · μmol/L. Adapted from Rook et al. 2006.[]
